MNXR158070: reaction in the MetaNetX namespace

Reaction: Polypeptide (MNXM1094016) [side 1] + 568 H2O (WATER) [side 1] = 72 L-alanine (MNXM1105732) [side 2] + 72 L-leucine (MNXM1106761) [side 2] + 38 L-histidine (MNXM1107769) [side 2] + 20 L-asparagine (MNXM1107821) [side 2] + 28 L-proline (MNXM114) [side 2] + 44 L-lysine (MNXM1364268) [side 2] + 30 L-aspartate (MNXM1364497) [side 2] + 32 L-threonine (MNXM142) [side 2] + 62 L-valine (MNXM199) [side 2] + 40 glycine (MNXM29) [side 2] + 8 L-glutamine (MNXM37) [side 2] + 32 L-serine (MNXM737787) [side 2] + 6 L-cysteine (MNXM738068) [side 2] + 6 L-methionine (MNXM738804) [side 2] + 12 L-arginine (MNXM739527) [side 2] + 24 L-glutamate (MNXM741173) [side 2] + 6 L-tryptophan (MNXM741553) [side 2] + 30 L-phenylalanine (MNXM741664) [side 2] + 12 L-tyrosine (MNXM76) [side 2]
Not balanced or not checked. Transport between compartments.

The same reaction in each source database:
- BiGG HBD2: 72 L-Alanine [cytosol] + 12 L-Arginine [cytosol] + 20 L-Asparagine [cytosol] + 30 L-Aspartate [cytosol] + 6 L-Cysteine [cytosol] + 8 L-Glutamine [cytosol] + 24 L-Glutamate [cytosol] + 40 Glycine [cytosol] + 38 L-Histidine [cytosol] + 72 L-Leucine [cytosol] + 44 L-Lysine [cytosol] + 6 L-Methionine [cytosol] + 30 L-Phenylalanine [cytosol] + 28 L-Proline [cytosol] + 32 L-Serine [cytosol] + 32 L-Threonine [cytosol] + 6 L-Tryptophan [cytosol] + 12 L-Tyrosine [cytosol] + 62 L-Valine [cytosol] = 568 H2O H2O [lysosome] + Polypeptide [lysosome]
